CTSZ: pathway-derived functional interactions
Reactome functional interaction network. Organism: Homo sapiens.

CTSZ acts on [catalysis] AGT.
CTSZ is acted on by [catalysis] CSNK1D.
CTSZ is functionally linked, without direction, to [same complex, same reaction] TRAPPC2B.
CTSZ is functionally linked, without direction, to [same complex, shared input] GOLGA2, GORASP1, LMAN1, RAB1A, SAR1B, SEC13, SEC16A, SEC16B, SEC22B, SEC23A, SEC23IP, SEC24A, SEC24B, SEC24C, SEC24D, SEC31A, TFG, TRAPPC1, TRAPPC10, TRAPPC2L, TRAPPC3, TRAPPC4, TRAPPC5, TRAPPC6A, TRAPPC6B, TRAPPC9, USO1.
CTSZ is functionally linked, without direction, to [shared input] BET1, GOSR2, SCFD1, STX5.